Carglumic acid Drug Metabolism Action Pathway (PW145783)

Organism: Homo sapiens
Category: Drug Action

Compounds and other labels in the diagram
Carglumic acid